Slc25a16 (MGI:MGI:1920382)
Organism: Mus musculus
Type: Gene Ontology causal activity model

Other statements:
- Slc25a16 (located in mitochondrion (part of brain)) [high throughput direct assay: PMID 14651853]
- Slc25a16 (located in mitochondrion (part of heart)) [high throughput direct assay: PMID 14651853]
- Slc25a16 (located in mitochondrion (part of liver)) [high throughput direct assay: PMID 14651853]
- Slc25a16 (located in mitochondrion (part of metanephros)) [high throughput direct assay: PMID 14651853]
- Slc25a16 (located in mitochondrion) [high throughput direct assay: PMID 18614015]